Pathway figure: Transcription factor regulatory effect network identified using Ingenuity Pathway Analysis (IPA)
Paper: Transcriptomics of cardiac biopsies reveals differences in patients with or without diagnostic parameters for heart failure with preserved ejection fraction. Sarbashis Das, et al. Sci Rep. 2019;9:3179. PMC6395693, F5
Text mining of the figure suggests these Homo sapiens genes: KDM5A, HEY2, IFI16, SMTN, FLNA, GATA4, HSPG2, MYH9, TNNT2, TCAP, LDB3, NKX2-5, CKM, MYH7, DMPK, GPX1, ZYX, MYH6

Caption: Transcription factor regulatory effect network identified using Ingenuity Pathway Analysis (IPA). In the network nodes, the upper panel shows transcription factors, the middle panel shows differentially expressed genes, and the lower panel shows biological functions and diseases. For the network edges, a solid line indicates direct interaction, while a dashed line indicate indirect interaction. Node colours in upper and lower panels: predicted activation in orange; predicted inhibition in blue. Node colours in middle panel: downregulated in data set coloured green; upregulated in data set coloured red (not represented in this network). Edge colours; predicted activation in orange; predicted inhibition in blue, findings inconsistent with state of downstream node in yellow; effect not predicted in grey.
